Reaction: N-Butanoylmannosamine + H(+) + phosphoenolpyruvate + H2O = N-Butanoylneuraminate + phosphate
Mass and charge balanced.

The same reaction in each source database:
- SABIO-RK: Phosphoenolpyruvate + H2O + N-Butanoylmannosamine = Phosphate + N-Butanoylneuraminate

Names: N-acetylneuraminate synthase
EC numbers: 2.5.1.56 (N-acetylneuraminate synthase)
Source identifiers: SABIO-RK 6542
MetaNetX MNXR132784
